One subsystem of Lesiczka2024 - Genome-scale metabolic model of Rickettsia helvetica (BioModels MODEL2404170002), a genome-scale metabolic model of Rickettsia helvetica: 2 reactions and 2 genes.
The model assigns no subsystems; reactions are grouped by the KEGG pathway of their KEGG reaction, so a group may be only a fragment of its pathway.

1. L-asparaginase, EC 3.5.1.1, 3.5.1.38, 3.5.5.4
   L-Asparagine + H2O -> L-Aspartate + Ammonium  (cytosol)
   Genes: Ir9_Rh_00521

2. Glycine hydroxymethyltransferase, reversible, EC 2.1.2.1
   L-Serine + 5,6,7,8-Tetrahydrofolate <-> Glycine + H2O + 5,10-Methylenetetrahydrofolate  (cytosol)
   Genes: Ir9_Rh_00267

Subsystem: Cyanoamino acid metabolism